High-throughput cluster 268
Organism: Saccharomyces cerevisiae S288C
Source: YHTP2008, clusters from affinity purification and mass spectrometry

Subunits:
1. SNF7
2. VPS4

Related known complex: Escrt-III complex